hsa-miR-320b
Homo sapiens, miRTarBase

Content: experimentally tested microRNA to target interactions; genes are those of the organism named

Repressed targets with strong evidence (1):
- MYC (MYC proto-oncogene, bHLH transcription factor): Western blotting, qRT-PCR (site NOT GIVEN); PMID 38260139
